Reaction: a tetrahydrofolate + 2-dehydropantoate = a 5,10-methylenetetrahydrofolate + 3-methyl-2-oxobutanoate + H2O
Not balanced or not checked.
Compounds:
- a tetrahydrofolate (MNXM13027; metacycM:THF-GLU-N), C19H21N7O5*, charge -1, SMILES [*]C(=O)CC[C@H](NC(=O)C1=CC=C(NC[C@H]2CNC3=C(N2)C(=O)NC(N)=N3)C=C1)C(=O)[O-]
- 2-dehydropantoate (MNXM959; chebi:11561), C6H9O4, charge -1, SMILES CC(C)(CO)C(=O)C(=O)[O-]
- a 5,10-methylenetetrahydrofolate (MNXM162297; metacycM:METHYLENE-THF-GLU-N), C20H21N7O5*, charge -1, SMILES [*]C(=O)CC[C@H](NC(=O)C1=CC=C(N2C[C@H]3CNC4=C(C(=O)NC(N)=N4)N3C2)C=C1)C(=O)[O-]
- 3-methyl-2-oxobutanoate (MNXM732866; chebi:11851), C5H7O3, charge -1, SMILES CC(C)C(=O)C(=O)[O-]
- H2O (WATER; mnx:WATER), H2O, charge 0, SMILES [H]O[H]

The same reaction in each source database:
- MetaCyc: a 5,10-methylenetetrahydrofolate + 3-methyl-2-oxobutanoate + H2O <=> 2-dehydropantoate + a tetrahydrofolate
- ModelSEED: H2O + 3-Methyl-2-oxobutanoate + METHYLENE-THF-GLU-N = 2-Dehydropantoate + THF-GLU-N

Names: 3-methyl-2-oxobutanoate hydroxymethyltransferase
EC numbers: 2.1.2.11 (3-methyl-2-oxobutanoate hydroxymethyltransferase)
Source identifiers: MetaCyc 3-CH3-2-OXOBUTANOATE-OH-CH3-XFER-RXN, ModelSEED rxn46788
MetaNetX MNXR115230
